Organism: Salmonella paratyphi B (strain ATCC BAA-1250 / SPB7)

Sub-pathway: CDP-diacylglycerol from sn-glycerol 3-phosphate
Step 1 of 3: Glycerol-3-phosphate acyltransferase, gene plsB (SPAB_05218), UniProt A9N1L4, EC 2.3.1.15
  sn-glycerol 3-phosphate + an acyl-CoA = a 1-acyl-sn-glycero-3-phosphate + CoA [RHEA:15325]
  Location: Cell inner membrane; Peripheral membrane protein; Cytoplasmic side
  Evidence for the pathway: by sequence model

Pathway: CDP-diacylglycerol biosynthesis (phospholipid metabolism) in Salmonella paratyphi B (strain ATCC BAA-1250 / SPB7).
